caspases, inflammatory (Inflammatory caspases)
Signalling relations curated in SPIKE. Organism: Homo sapiens.
caspase family of cysteine proteases that are involved in processing of inflammatory cytokines such as Il-1beta
Note, Casp12 is a present in rodents but is a psuedogene (due to early stop codon) in humans, except for an African subpopulation bearing a polymorphism in the tsop codon.

Family with members: CASP12, CASP1, CASP4, CASP5